# Trehalase (TREH, UniProt O43280)

Organism: Homo sapiens
EC: 3.2.1.28

## Function
Intestinal trehalase is probably involved in the hydrolysis of ingested trehalose.

## Reactions catalysed
Trehalose + Water => β-D-Glucose + α-D-Glucose